Curated chemical-gene interactions, Comparative Toxicogenomics Database
Organism: Rattus norvegicus

Effects on cell and tissue processes:
- the compound inhibits the reaction [[Dietary Fats affects cholesterol metabolic process] which results in increased abundance of Cholesterol], in Plasma (PMID 33596472)
- the compound inhibits the reaction [[Dietary Fats affects triglyceride metabolic process] which results in increased abundance of Triglycerides], in Plasma (PMID 33596472)

Compound: Jiangzhining extract (MeSH C540314)
